alpha-D-Glu-(1->4)-alpha-L-Rha-(1->3)-alpha-D-Gal-PP-Und (cpd47304) in ModelSEED biochemistry

formula C73H120O21P2, charge -2, mass 1395.686; SMILES CC(C)=CCC/C(C)=C/CC/C(C)=C/CC/C(C)=C\CC/C(C)=C\CC/C(C)=C\CC/C(C)=C\CC/C(C)=C\CC/C(C)=C\CC/C(C)=C\CC/C(C)=C\COP(=O)([O-])OP(=O)([O-])O[C@H]1O[C@H](CO)[C@H](O)[C@H](O[C@@H]2O[C@@H](C)[C@H](O[C@H]3O[C@H](CO)[C@@H](O)[C@H](O)[C@H]3O)[C@@H](O)[C@H]2O)[C@H]1O; InChIKey PWFHKWYTYWTQSK-FYOVXHGISA-L

Synonyms: alpha-D-glucopyranosyl-(1->4)-alpha-L-rhamnopyranosyl-(1->3)-alpha-D-galactopyranosyl-diphosphoundecaprenol

MetaCyc CPD-24127

Formed in:
- UDP-glucose + alpha-L-Rhamnosyl-(1->3)-alpha-D-galactosyl-diphosphoundecaprenol <=> UDP + H+ + alpha-D-Glu-(1->4)-alpha-L-Rha-(1->3)-alpha-D-Gal-PP-Und (rxn60002)
Consumed in:
- UDP-D-galactopyranose + alpha-D-Glu-(1->4)-alpha-L-Rha-(1->3)-alpha-D-Gal-PP-Und <=> UDP + H+ + alpha-D-Gal-(1->6)-alpha-D-Glu-(1->4)-alpha-L-Rha-(1->3)-alpha-D-Gal-PP-Und (rxn57048)